CTP biosynthesis via salvage pathway in Bos taurus (Bovine)

Class: Pyrimidine metabolism

Sub-pathway: CTP from cytidine
Step 1 of 3: Uridine-cytidine kinase 1, gene UCK1, UniProt Q0P5A4, EC 2.7.1.48
  uridine + ATP = UMP + ADP + H(+) [RHEA:16825]
  cytidine + ATP = CMP + ADP + H(+) [RHEA:24674]
  Evidence for the pathway: by similarity
